2-octadec-11-enoyl-sn-glycerol 3-phosphate (cpd15357) in ModelSEED biochemistry

formula C21H40O7P, charge -1, mass 435.0

BiGG 2odec11eg3p

Formed in:
- 2-octadec-11-enoyl-sn-glycerol 3-phosphate [outside] <=> 2-octadec-11-enoyl-sn-glycerol 3-phosphate [inside] (rxn07938)
- H2O + 1,2-dioctadec-11-enoyl-sn-glycerol 3-phosphate <=> H+ + octadecenoate + 2-octadec-11-enoyl-sn-glycerol 3-phosphate (rxn09129, EC 3.1.1.32)
Consumed in:
- H2O + 2-octadec-11-enoyl-sn-glycerol 3-phosphate <=> 2 H+ + Glycerol-3-phosphate + octadecenoate (rxn08823, EC 3.1.1.5)